Urocanate
KEGG compound C00785
Also called: Urocanic acid

Properties
Formula: C6H6N2O2
Exact mass: 138.0429
Mol weight: 138.12

Reactions
L-Histidine <=> Urocanate + Ammonia (R01168, EC 4.3.1.3)
4-Imidazolone-5-propanoate <=> Urocanate + H2O (R02914, EC 4.2.1.49)
Dihydrourocanate + Acceptor <=> Urocanate + Reduced acceptor (R10330, EC 1.3.99.33)

Pathways
Histidine metabolism (map00340)
Metabolic pathways (map01100)
Cornified envelope formation (map04382)

Modules
Histidine degradation, histidine => N-formiminoglutamate => glutamate (M00045)

Networks
Cornified envelope formation (nt06545)

Cross-references
CAS: 104-98-3
PubChem: 4043
ChEBI: 27247 30817
PDB-CCD: URO[PDBj]
J-GLOBAL: J5.039C
